MNXR136233: isohexadecanoyl-phosphatidylserine decarboxylase

Reaction: Diisohexadecanoylphosphatidylserine = CO2 + Diisohexadecanoylphosphatidylethanolamine
Not balanced or not checked.
EC numbers: 4.1.1.65 (phosphatidylserine decarboxylase)

The same reaction in each source database:
- ModelSEED rxn10237 (isohexadecanoyl-phosphatidylserine decarboxylase): 2 H+ + Diisohexadecanoylphosphatidylserine = CO2 + Diisohexadecanoylphosphatidylethanolamine
